Pathway figure: Transport proteins in Alzheimer’s disease
Paper: Transporters as Drug Targets in Neurological Diseases. Hisham Qosa, et al. Clin Pharmacol Ther. ;100(5):441-453. PMC5056151, F2
Possible Homo sapiens genes, matched automatically to the figure's text: ABCC1, ABCG2, ABCA7, ABCB1, LRP1, APOE, ABCA1

Caption: Transport proteins in Alzheimer’s disease. Down-regulation of ABCB1, ABCG2 and LRP1 reduce Aβ clearance across the BBB and cause Aβ accumulation in brain parenchyma. Reduced activity of ABCA1 in astrocytes and neurons decreases Aβ clearance via the ApoE clearance pathway, while ABCA7 deficiency accelerates Aβ production, which trigger formation of Aβ oligomers and amyloid plaques. Reduced glutamate uptake by astrocytes through glutamate transporters (EAAT) increases glutamate concentration in synaptic cleft. Increased expression of RAGE increases Aβ entering the brain. Glucose transporters (GLUT) are also reduced which reduce glucose cellular uptake.
